MNXR147274: 2,3-Dimethylmalate pyruvate-lyase

Reaction: propanoate + pyruvate = (2R,3S)-2,3-Dimethylmalate
Not balanced or not checked.

The same reaction in each source database:
- ModelSEED rxn05988 (2,3-Dimethylmalate pyruvate-lyase): (2R,3S)-2,3-Dimethylmalate = Pyruvate + Propionate
